Pathway figure: Aspartate, Arginine and Methionine metabolism
Paper: Amino acid metabolism in health and disease. Zhe-Nan Ling, et al. Signal Transduct Target Ther. 2023;8(NA):345. PMC10497558, F5
Automatic matches of the figure's words to Homo sapiens gene names (unchecked): MTAP, MTR, ASL, OTC, HLA-DRB1, AHCY, ASNS

Caption: Aspartate, Arginine and Methionine metabolism. Aspartate aminotransferase (ASAT) catalyzes the transfer of amino groups from glutamine to oxaloacetic acid to produce aspartate and α-ketoglutaric acid. Aspartic acid is catalyzed by aspartic synthase (ASNS), and the amino group is provided by glutamine to form asparagine. Aspartic acid can participate in NAD biosynthesis by aspartic oxidase (AO). Aspartate is also involved in the synthesis of Tyrosine and Phenylalanine through its conversion to Arogenate. Aspartic acid can be transformed into Aspartate semialdehyde through aspartic kinase (AK), which further catalyzes o-phospho-l-homoserine (OPLH) to participate in Lysine, Methionine, Threonine, Synthesis of Isoleucine. Arginine in cells is catalyzed by Arginase to produce Ornithine and enter the ornithine cycle. Ornithine transcarbamylase (OTC) catalyzes the production of citrulline in mitochondria. In the cytoplasm, arginine produces citrulline and nitric oxide by nitric oxide synthase (NOS), the first step in the urea cycle. Citrulline is produced by Argininosuccinate synthase (ASS) to arginine, which is catalyzed by Argininosuccinate Lythase (ASL) to produce arginine, and the resultant fumaric acid enters the TCA cycle. In addition, ornithine in mitochondria can be converted from glutamic acid and proline. Methionine can be catalyzed by methionine adenosine transferase (MAT) to produce S-adenosine methionine (SAM). As a methyl donor, SAM participates in the methylation of histones, nucleic acids and proteins under the catalysis of methyltransferase, and produces S-homocysteine (SAH). SAH is catalyzed to produce HOMOcysteine by Adenosylhomocysteinase (AHCY), which may participate in glutathione synthesis (GSH) or in folate recycling and resynthesis of methionine via methionine synthase (MS). In the methionine remedial synthesis pathway, SAM participates in polyamine metabolism via Adenosylmethionine decarboxylase 1 (AMD1), 5,-methylthioadenosine (MTA) is produced and then phosphorylase is re-synthesized through 5-methylthioadenosine (MTAP) and the subsequent reaction. Created with BioRender.com. (The dotted line represents the intermediate process omission)
